MNXR186753: germacra-1(10),4,11(13)-trien-12-ol:NADP+ oxidoreductase

Reaction: germacra-1(10),4,11(13)-trien-12-ol (MNXM1831) + Reduced flavin (MNXM728242) + O2 (MNXM735438) = germacra-1(10),4,11(13)-trien-12-al (MNXM2678) + Flavin (MNXM729101) + 2 H2O (WATER)
Not balanced or not checked.
Compounds:
- germacra-1(10),4,11(13)-trien-12-ol (MNXM1831; chebi:62090), C15H24O, charge 0, SMILES C=C(CO)[C@H]1C/C=C(\C)CC/C=C(\C)CC1
- Reduced flavin (MNXM728242; seedM:cpd21035), C12H11N4O2*, charge 0, SMILES [*]N1C2=CC(C)=C(C)C=C2NC2C(=O)NC(=O)N=C21
- O2 (MNXM735438; chebi:15379), O2, charge 0, SMILES O=O
- germacra-1(10),4,11(13)-trien-12-al (MNXM2678; chebi:62091), C15H22O, charge 0, SMILES C=C(C=O)[C@H]1C/C=C(\C)CC/C=C(\C)CC1
- Flavin (MNXM729101; seedM:cpd11630), C12H9N4O2*, charge 0, SMILES [*]N1C2=CC(C)=C(C)C=C2N=C2C(=O)NC(=O)N=C21
- H2O (WATER; mnx:WATER), H2O, charge 0, SMILES [H]O[H]

The same reaction in each source database:
- ModelSEED rxn46228 (germacra-1(10),4,11(13)-trien-12-ol:NADP+ oxidoreductase): O2 + Germacra-1(10),4,11(13)-trien-12-ol + Reduced flavin = 2 H2O + H+ + Flavin + Germacra-1(10),4,11(13)-trien-12-al
